# yibN-grxC-secB-gpsA

Organism: Escherichia coli K-12 MG1655
Source: RegulonDB 14.5
Location: 3782642-3785015, reverse strand
Promoter sequences: the transcription start is the capital letter

Genes in order:
1. yibN (b3611): putative sulfurtransferase YibN
2. grxC (b3610): reduced glutaredoxin 3
3. secB (b3609): protein export chaperone SecB
4. gpsA (b3608): glycerol-3-phosphate dehydrogenase

Transcription units:
- secB, gpsA, from promoter secBp (sigma70), start -75 from secB, sequence acagcacattggcggctgtgatgacttgtatgcattggatgcacgtggtggactggatccCctgctgaaataacgtgtgaa; activated by CRP-cyclic-AMP. Strong evidence, PMID 9426138.
- grxC. Weak evidence.
- yibN. Weak evidence.
- yibN, grxC, secB, gpsA, from promoter yibNp (sigma70), start -180 from yibN, sequence acaacctcatactcaagagtcaaaatttgcgtaattttactacagctgaatcgataaaatAgcctctgaagatcaaaatat. Strong evidence, PMID 10074084, 9426138.
